Reaction: (6aS,11aS)-2-dimethylallyl-3,6a,9-trihydroxypterocarpan + [Reduced NADPH---hemoprotein reductase] + O2 = [Oxidized NADPH---hemoprotein reductase] + glyceollin III + 2 H2O
Not balanced or not checked.
Compounds:
- (6aS,11aS)-2-dimethylallyl-3,6a,9-trihydroxypterocarpan (MNXM1510; chebi:50118), C20H20O5, charge 0, SMILES CC(C)=CCC1=CC2=C(C=C1O)OC[C@@]1(O)C3=C(C=C(O)C=C3)O[C@@H]21
- [Reduced NADPH---hemoprotein reductase] (MNXM728239; keggC:C03024)
- O2 (MNXM735438; chebi:15379), O2, charge 0, SMILES O=O
- [Oxidized NADPH---hemoprotein reductase] (MNXM729103; keggC:C03161)
- glyceollin III (MNXM737545; chebi:52086), C20H18O5, charge 0, SMILES C=C(C)[C@@H]1CC2=CC3=C(C=C2O1)OC[C@@]1(O)C2=C(C=C(O)C=C2)O[C@@H]31
- H2O (WATER; mnx:WATER), H2O, charge 0, SMILES [H]O[H]

The same reaction in each source database:
- KEGG: Glyceocarpin + [Reduced NADPH---hemoprotein reductase] + Oxygen <=> Glyceollin III + [Oxidized NADPH---hemoprotein reductase] + 2 H2O

Names: 2-dimethylallyl-(6aS,11aS)-3,6a,9-trihydroxypterocarpan,[reduced NADPH---hemoprotein reductase]:oxygen oxidoreductase (cyclizing); glyceollin synthase
EC numbers: 1.14.14.135 (glyceollin synthase)
Source identifiers: KEGG R07196
MetaNetX MNXR149786
